rRNA processing and head development enabled by rrp7a Drer
Organism: Danio rerio
Type: Gene Ontology causal activity model

Activities:
1. activity of rrp7a [mutant phenotype: PMID 33199730]
   is causally upstream of or within regulation of rRNA processing [mutant phenotype: PMID 33199730]

2. activity of rrp7a [mutant phenotype: PMID 33199730]
   is causally upstream of or within head development [mutant phenotype: PMID 33199730]
Other statements:
- head development
- molecular_function
- rrp7a

Gene products: rrp7a